Curated chemical-gene interactions, Comparative Toxicogenomics Database
Organism: Mus musculus

Effects on cell and tissue processes:
- [bisphenol F affects heterocycle metabolic process] which results in increased abundance of the compound, in Liver (PMID 38685157)

Compound: 1-monomethylol-5,5-dimethylhydantoin (MeSH C056060)
